MNXR137768: TRANS-RXNAVI-26732.ce.brachyexp.MANNITOL_MANNITOL

Reaction: D-mannitol [side 1] + H(+) [side 1] + ADP [side 1] + phosphate [side 1] = D-mannitol [side 2] + ATP [side 1] + H2O [side 1]
Mass and charge balanced. Transport between compartments.
Compounds:
- D-mannitol (MNXM1104590; chebi:16899), C6H14O6, charge 0, SMILES OC[C@@H](O)[C@@H](O)[C@H](O)[C@H](O)CO
- H(+) (MNXM1; mnx:PROTON), H, charge 1, SMILES [H+]
- ADP (MNXM40333; chebi:456216), C10H12N5O10P2, charge -3, SMILES NC1=NC=NC2=C1N=CN2[C@@H]1O[C@H](COP(=O)([O-])OP(=O)([O-])[O-])[C@@H](O)[C@H]1O
- phosphate (MNXM9; chebi:43474), HO4P, charge -2, SMILES [H]OP(=O)([O-])[O-]
- ATP (MNXM3; chebi:30616), C10H12N5O13P3, charge -4, SMILES NC1=NC=NC2=C1N=CN2[C@@H]1O[C@H](COP(=O)([O-])OP(=O)([O-])OP(=O)([O-])[O-])[C@@H](O)[C@H]1O
- H2O (WATER; mnx:WATER), H2O, charge 0, SMILES [H]O[H]
EC numbers: 7.5.2.M2

The same reaction in each source database:
- MetaCyc RXN-23380: ATP [inside] + D-mannitol [outside] + H2O [inside] => ADP [inside] + phosphate [inside] + D-mannitol [inside] + H+ [inside]
- ModelSEED rxn13853 (TRANS-RXNAVI-26732.ce.brachyexp.MANNITOL_MANNITOL): H2O [inside] + ATP [inside] + D-Mannitol [outside] = ADP [inside] + Phosphate [inside] + H+ [inside] + D-Mannitol [inside]
